(-)-englerin A
Type: synthetic organic

Targets:
1. TRPC4 [TRPC4] (activator, agonist; pEC50 7.9; human; PMID 25707820)
2. TRPC5 [TRPC5] (activator, agonist; pEC50 8.1; human; PMID 25707820)